Ortholog: superoxide dismutase, Cu-Zn family
KEGG ortholog K04565
Symbol: SOD1
EC: 1.15.1.1

Pathways
  Peroxisome (map04146)
  Longevity regulating pathway - multiple species (map04213)
  Parkinson disease (map05012)
  Amyotrophic lateral sclerosis (map05014)
  Huntington disease (map05016)
  Prion disease (map05020)
  Pathways of neurodegeneration - multiple diseases (map05022)
  Chemical carcinogenesis - reactive oxygen species (map05208)

Diseases
  Amyotrophic lateral sclerosis (ALS) (H00058)

Functional classification
  Enzymes > 1. Oxidoreductases > 1.15  Acting on superoxide as acceptor > 1.15.1  Acting on superoxide as acceptor (only sub-subclass identified to date) > 1.15.1.1  superoxide dismutase

Genes in model organisms
  Homo sapiens (human): SOD1
  Mus musculus (house mouse): Sod1
  Drosophila melanogaster (fruit fly): Sod1, Sodq, Sod3
  Caenorhabditis elegans (nematode): sod-1, sod-4, sod-5
  Saccharomyces cerevisiae (budding yeast): SOD1
  Arabidopsis thaliana (thale cress): CSD1, CSD2, CSD3
  Escherichia coli K-12 MG1655: sodC
  Bacillus subtilis subsp. subtilis 168: sodC
  Rattus norvegicus (rat): Sod1
  Danio rerio (zebrafish): sod1
  Schizosaccharomyces pombe (fission yeast): sod1
  Oryza sativa japonica (Japanese rice): 4332082, SODCC.1, SODCC.2, P0543D10.3
  Mycobacterium tuberculosis H37Rv: sodC

Cross-references
  COG: COG2032
  GO: 0004784

References
  Zelko IN et al. Superoxide dismutase multigene family: a comparison of the CuZn-SOD (SOD1), Mn-SOD (SOD2), and EC-SOD (SOD3) gene structures, evolution, and expression. Free Radic Biol Med 33:337-49 (2002) doi:10.1016/S0891-5849(02)00905-X
  Bordo D et al. Conserved patterns in the Cu,Zn superoxide dismutase family. J Mol Biol 238:366-86 (1994) PMID:8176730
  Danciger E et al. Human Cu/Zn superoxide dismutase gene family: molecular structure and characterization of four Cu/Zn superoxide dismutase-related pseudogenes. Proc Natl Acad Sci U S A 83:3619-23 (1986) PMID:3459147
  Berdynski M et al. Recurrent G41S mutation in Cu/Zn superoxide dismutase gene (SOD1) causing familial amyotrophic lateral sclerosis in a large Polish family. Amyotroph Lateral Scler 13:132-6 (2012) doi:10.3109/17482968.2011.600316
